TRNA-queuosine biosynthesis in Escherichia coli O139:H28 (strain E24377A / ETEC)

Class: tRNA modification

Member: S-adenosylmethionine:tRNA ribosyltransferase-isomerase, gene queA (EcE24377A_0435), UniProt A7ZIF7, EC 2.4.99.17
  7-aminomethyl-7-carbaguanosine(34) in tRNA + S-adenosyl-L-methionine = epoxyqueuosine(34) in tRNA + adenine + L-methionine + 2 H(+) [RHEA:32155]
  Location: Cytoplasm
  Function: Transfers and isomerizes the ribose moiety from AdoMet to the 7-aminomethyl group of 7-deazaguanine (preQ1-tRNA) to give epoxyqueuosine (oQ-tRNA).
  Evidence for the pathway: by sequence model
Member: NADPH-dependent 7-cyano-7-deazaguanine reductase, gene queF (EcE24377A_3099), UniProt A7ZQN7, EC 1.7.1.13
  7-aminomethyl-7-carbaguanine + 2 NADP(+) = 7-cyano-7-carbaguanine + 2 NADPH + 3 H(+) [RHEA:13409]
  Location: Cytoplasm
  Function: Catalyzes the NADPH-dependent reduction of 7-cyano-7-deazaguanine (preQ0) to 7-aminomethyl-7-deazaguanine (preQ1).
  Evidence for the pathway: by sequence model
Member: Queuine tRNA-ribosyltransferase, gene tgt (EcE24377A_0436), UniProt A7ZIF8, EC 2.4.2.29
  7-aminomethyl-7-carbaguanine + guanosine(34) in tRNA = 7-aminomethyl-7-carbaguanosine(34) in tRNA + guanine [RHEA:24104]
  Cofactors: Zn(2+)
  Function: Catalyzes the base-exchange of a guanine (G) residue with the queuine precursor 7-aminomethyl-7-deazaguanine (PreQ1) at position 34 (anticodon wobble position) in tRNAs with GU(N) anticodons (tRNA-Asp, -Asn, -His and -Tyr). Catalysis occurs through a double-displacement mechanism. The nucleophile active site attacks the C1' of nucleotide 34 to detach the guanine base from the RNA, forming a covalent enzyme-RNA intermediate. The proton acceptor active site deprotonates the incoming PreQ1, allowing a nucleophilic attack on the C1' of the ribose to form the product. After dissociation, two additional enzymatic reactions on the tRNA convert PreQ1 to queuine (Q), resulting in the hypermodified nucleoside queuosine (7-(((4,5-cis-dihydroxy-2-cyclopenten-1-yl)amino)methyl)-7-deazaguanosine).
  Evidence for the pathway: by sequence model
